Relations of Homo sapiens OR2T34 in Comparative Toxicogenomics Database, through Pathway Commons

OR2T34 is affected by Resveratrol [PMID 23557933]; bisphenol A [PMID 31601247]; cadmium atom [PMID 24376830]; fulvestrant [PMID 31601247].